N-demethyllincomycin (cpd24081) in ModelSEED biochemistry

formula C17H33N2O6S, charge 1, mass 392.0; SMILES CCC[C@H]1C[NH2+][C@H](C(=O)N[C@@H]([C@H]2O[C@H](SC)[C@H](O)[C@@H](O)[C@H]2O)[C@@H](C)O)C1; InChIKey DKHKYHYYYGYWHY-AVXYAQEDSA-O

MetaCyc CPD-13897

Formed in:
- H2O [inside] + ATP [inside] + N-demethyllincomycin [inside] => ADP [inside] + Phosphate [inside] + H+ [inside] + N-demethyllincomycin [outside] (rxn18779, EC 3.6.3.44)
- 4-propyl-L-proline + methylthiolincosamide <=> H2O + N-demethyllincomycin (rxn23200)
Consumed in:
- S-Adenosyl-L-methionine + N-demethyllincomycin <=> S-Adenosyl-homocysteine + H+ + lincomycin A (rxn23201, EC 2.1.1.-)